Relations of Homo sapiens AKT3 in PhosphoSitePlus, through Pathway Commons

AKT3 changes the state of BRAF [PMID 10869359, 11293329, 14688280, 17192257, 18220336, 18451171 and 16 more].
AKT3 controls phosphorylation of ADAR [PMID 31095429]; ADARB1 [PMID 21712546, 31095429]; AGO2 [PMID 18476811, 19664994, 21071408, 21983960, 23186163, 23312004 and 14 more]; BRAF [PMID 10869359, 11293329, 14688280, 17192257, 18220336, 18451171 and 16 more]; CYCS [PMID 32781572]; EMSY [PMID 15302935, 18669648, 19413330, 19664995, 19690332, 19691289 and 27 more]; HSF1 [PMID 11447121, 15760475, 22496356, 23587601, 24746225, 25380824 and 7 more]; IRF3 [PMID 9463386, 10920266, 14703513, 17526488, 18272581, 18440553 and 3 more]; IWS1 [PMID 18707149, 19664995, 20071362, 20166139, 20736484, 21406692 and 15 more]; NCF1 [PMID 8089108, 8626435, 10559253, 12056906, 12734380, 16375898 and 17 more]; NF2 [PMID 18071304, 21712546, 21750658, 23186163, 23312004, 23749302 and 5 more]; RPS6KA3 [PMID 36566564]; TBX3 [PMID 25595898]; UPF1 [PMID 24719451, 35675814].
AKT3 has its phosphorylation controlled by PDPK1 [PMID 9512493, 10208883, 11406365, 12169433, 15456405, 15734146 and 16 more].
AKT3 has its state changed by PDPK1 [PMID 7637810, 9512493, 9736715, 10208883, 11406365, 12167717 and 22 more].